Data on one enzyme class from the literature (BRENDA) (part 2 of 3)
Reaction: 5-phospho-beta-D-ribosylamine + diphosphate + L-glutamate = L-glutamine + 5-phospho-alpha-D-ribose 1-diphosphate + H2O

Ki:
- 0.00131 mM for AMP (pH and temperature not specified in the publication); Homo sapiens [Batool 2013]
- 0.00174 mM for lomexterol (pH and temperature not specified in the publication); Homo sapiens [Bibi 2019]
- 0.00331 mM for 2,4-diamino-6-(3,4,5-trimethoxybenzyl)-5,6,7,8-tetrahydro-quinazoline (pH and temperature not specified in the publication); Homo sapiens [Batool 2013]
- 0.0034 mM for 6-diazo-5-oxo-L-norleucine; Homo sapiens [King 1978]
- 0.00528 mM for pipretixin (pH and temperature not specified in the publication); Homo sapiens [Bibi 2019]
- 0.005293 mM for DAS734 (at pH 7.8, temperature not specified in the publication); Arabidopsis thaliana [Cao 2020]
- 0.01074 mM for methotrexate (pH and temperature not specified in the publication); Homo sapiens [Bibi 2019]
- 0.02327 mM for 2,4-diamino-6-(3,4,5-trimethoxyanilino)-methylpyrido[3,2-d]pyrimidine (pH and temperature not specified in the publication); Homo sapiens [Batool 2013]
- 0.031-1.1 mM for ATP; Columba livia [Caskey 1964]
- 0.038-0.64 mM for ADP; Columba livia [Caskey 1964]
- 0.04 mM for AMP; Mus musculus [Schoettle 1997]
- 0.053 mM for 1-alpha-diphosphoryl-2-alpha,3-alpha-dihydroxy-4-beta-cyclopentane-methanol-5-phosphate (P410W mutant enzyme); Escherichia coli [Kim 1995]
- 0.058 mM for 1-alpha-diphosphoryl-2-alpha,3-alpha-dihydroxy-4-beta-cyclopentane-methanol-5-phosphate; Escherichia coli [Kim 1995]
- 0.066 mM for piritrexim; Mus musculus [Schoettle 1997]
- 0.086-0.35 mM for GMP; Columba livia [Caskey 1964]
- 0.092-2.5 mM for AMP; Columba livia [Caskey 1964]
- 0.1167 mM for 5-((4-carboxy-4-(4-(((2,4-diaminopyrido[3,2-d]pyrimidine-6-yl)methyl)amino)benzamido)butyl)carbamoyl)isophthalic acid (pH and temperature not specified in the publication); Homo sapiens [Batool 2013]
- 0.18-3.5 mM for IMP; Columba livia [Caskey 1964]
- 0.36 mM for AMP; Escherichia coli [Messenger 1979]
- 0.38-5.4 mM for GDP; Columba livia [Caskey 1964]
- 0.39 mM for 5'-p-fluorosulfonylbenzoyladenosine; Escherichia coli [Zhou 1993]
- 0.65 mM for diphosphate; Glycine max [Reynoldds 1984]
- 1.2 mM for XMP; Glycine max [Reynoldds 1984]
- 16 mM for NH4+; Glycine max [Reynoldds 1984]
- 2 mM for AMP; Glycine max [Reynoldds 1984]
- 3.3 mM for NH3; Homo sapiens [King 1978]
- 30 mM for glutamate; Glycine max [Reynoldds 1984]
- 4 mM for azaserine; Homo sapiens [King 1978]

IC50:
- 0.0002 mM for DAS734 (10 min preincubation of recombinant enzyme with inhibitor leads to maximum inhibition, slow but reversible binding); Arabidopsis thaliana [Walsh 2007]
- 0.0002 mM for DAS734 (cell extracts of recombinant AtGPRAT3 expressing Escherichia coli); Arabidopsis thaliana [Walsh 2007]
- 0.4 mM for 5',5'-P1,P4-diguanosine tetraphosphate (IC50: 0.4 mM, 2 mM, approx. 80% inhibition); Artemia sp. [Liras 1990]
- 7.9 mM for GMP (IC50: 7.9 mM); Aquifex aeolicus [Bera 2000]
- for DAS734 (20-35 microM leads to 50% inhibition of Arabidopsis root growth (RI50) at in presence of endogenous AtGPRAT2 harbouring R264K polymorphism); Arabidopsis thaliana [Walsh 2007]
- for DAS734 (200 nM leads to 50% inhibition of Arabidopsis root growth (RI50) in wild-type AtGPRAT2 expressing seedlings); Arabidopsis thaliana [Walsh 2007]
- for DAS734 (>500-fold higher for mutant R264K compared to wild-type); Arabidopsis thaliana [Walsh 2007]

KM:
- effect of AMP on kinetic parameters; Homo sapiens [Holmes 1973]
- kinetic constants of Arg73 and Tyr74 mutants for basal and total glutaminase activity; Escherichia coli [Kim 1996]
- kinetic properties of amido- and aminotransferase activity; Homo sapiens [King 1978]
- kinetic study; Columba livia, Glycine max [Itoh 1976, Reynoldds 1984]
- 0.031 mM for 5-phospho-alpha-D-ribose 1-diphosphate (P410W mutant enzyme); Escherichia coli [Kim 1995]
- 0.053 mM for 5-phospho-alpha-D-ribose 1-diphosphate; Escherichia coli [Kim 1995]
- 0.067 mM for 5-phospho-alpha-D-ribose 1-diphosphate; Escherichia coli [Messenger 1979]
- 0.072 mM for 5-phospho-alpha-D-ribose 1-diphosphate; Bacillus subtilis [Zalkin 1983]
- 0.086 mM for 5-phospho-alpha-D-ribose 1-diphosphate; Rattus norvegicus [Caskey 1964]
- 0.1 mM for L-glutamine; Columba livia [Caskey 1964]
- 0.14-0.48 mM for 5-phospho-alpha-D-ribose 1-diphosphate; Homo sapiens [Holmes 1981]
- 0.24 mM for 5-phospho-alpha-D-ribose 1-diphosphate; Columba livia [Caskey 1964]
- 0.35 mM for 5-phospho-alpha-D-ribose 1-diphosphate (at pH 7.8, temperature not specified in the publication); Arabidopsis thaliana [Cao 2020]
- 0.4 mM for 5-phospho-alpha-D-ribose 1-diphosphate; Glycine max [Reynoldds 1984]
- 0.4 mM for 5-phospho-alpha-D-ribose 1-diphosphate (cosubstrate NH3); Artemia sp. [Liras 1990]
- 0.47 mM for 5-phospho-alpha-D-ribose 1-diphosphate (adenocarcinoma 755); Homo sapiens [Holmes 1981]
- 0.48 mM for 5-phospho-alpha-D-ribose 1-diphosphate (in Tris buffer); Homo sapiens [Holmes 1973]
- 0.53 mM for L-glutamine; Rattus norvegicus [Caskey 1964]
- 0.57 mM for 5-phospho-alpha-D-ribose 1-diphosphate; Mus musculus [Holmes 1981]
- 0.64 mM for L-glutamine (N101G mutant enzyme, 5-phospho-alpha-D-ribose 1-diphosphate-dependent glutaminase activity); Escherichia coli [Kim 1996]
- 0.65 mM for Mg2+; Homo sapiens [Holmes 1973]
- 0.66 mM for 5-phospho-alpha-D-ribose 1-diphosphate; Bos taurus [Kian 1999]
- 0.7 mM for 5-phospho-alpha-D-ribose 1-diphosphate (cosubstrate glutamine); Artemia sp. [Liras 1990]
- 0.75 mM for L-glutamine; Bos taurus [Kian 1999]
- 0.87 mM for 5-phospho-alpha-D-ribose 1-diphosphate (at 90°C); Aquifex aeolicus [Bera 2000]
- 1-4.5 mM for L-glutamine; Homo sapiens [Holmes 1981, Holmes 1973]
- 1.24-1.5 mM for L-glutamine; Rattus norvegicus [Tsuda 1979, Holmes 1981]
- 1.34 mM for L-glutamine (cell extracts of recombinant AtGPRAT2 expressing Escherichia coli); Arabidopsis thaliana [Walsh 2007]
- 1.42 mM for L-glutamine (N101D mutant enzyme, 5-phospho-alpha-D-ribose 1-diphosphate-dependent glutaminase activity); Escherichia coli [Kim 1996]
- 1.6 mM for L-glutamine; Homo sapiens [Wood 1973, Holmes 1973]
- 1.7 mM for L-glutamine; Escherichia coli [Messenger 1979]
- 1.72 mM for L-glutamine (5-phospho-alpha-D-ribose 1-diphosphate-dependent glutamine hydrolysis); Escherichia coli [Kim 1996]
- 1.72 mM for L-glutamine (wild-type enzyme, 5-phospho-alpha-D-ribose 1-diphosphate-dependent glutaminase activity); Escherichia coli [Kim 1996]
- 1.8 mM for L-glutamine (adenocarcinoma 755); Homo sapiens [Holmes 1981]
- 101 mM for L-glutamine (R73H mutant enzyme, 5-phospho-alpha-D-ribose 1-diphosphate-dependent glutaminase activity); Escherichia coli [Kim 1996]
- 110 mM for L-glutamine (R73L mutant enzyme, 5-phospho-alpha-D-ribose 1-diphosphate-dependent glutaminase activity); Escherichia coli [Kim 1996]
- 16 mM for NH3; Glycine max [Reynoldds 1984]
- 16 mM for NH4+; Glycine max [Reynoldds 1984]
- 18 mM for L-glutamine; Glycine max [Reynoldds 1984]
- 193 mM for glutamine (5-phospho-alpha-D-ribose 1-diphosphate-independent glutamine hydrolysis); Escherichia coli [Kim 1996]
- 2.1 mM for L-glutamine; Escherichia coli [Kim 1996]
- 2.43 mM for L-glutamine (G102A mutant enzyme, 5-phospho-alpha-D-ribose 1-diphosphate-dependent glutaminase activity); Escherichia coli [Kim 1996]
- 236 mM for L-glutamine (D127A mutant enzyme, 5-phospho-alpha-D-ribose 1-diphosphate-dependent glutaminase activity); Escherichia coli [Kim 1996]
- 3 mM for L-glutamine (at 90°C); Aquifex aeolicus [Bera 2000]
- 4.3 mM for L-glutamine; Bacillus subtilis [Zalkin 1983]
- 6.03 mM for L-glutamine (N101G mutant enzyme, aminotransferase activity); Escherichia coli [Kim 1996]
- 6.08 mM for L-glutamine (D127A mutant enzyme, aminotransferase activity); Escherichia coli [Kim 1996]
- 7.31 mM for L-glutamine (R73L mutant enzyme, aminotransferase activity); Escherichia coli [Kim 1996]
- 7.34 mM for L-glutamine (wild-type enzyme, aminotransferase activity); Escherichia coli [Kim 1996]
- 7.34 mM for NH3; Escherichia coli [Kim 1996]
- 7.67 mM for L-glutamine (G102A mutant enzyme, aminotransferase activity); Escherichia coli [Kim 1996]
- 8.8 mM for NH3; Escherichia coli [Messenger 1979]
- 9.17 mM for L-glutamine (N101D mutant enzyme, aminotransferase activity); Escherichia coli [Kim 1996]
- 9.76 mM for L-glutamine (R73H mutant enzyme, aminotransferase activity); Escherichia coli [Kim 1996]
- for phosphoribosylanthranilate (variant 1-04, kcat/Km = 0.3 1/s*M, initial velocity measurements over time at substrate concentrations to up to 2 mM); Escherichia coli K-12 [Patrick 2008]

kcat:
- for phosphoribosylanthranilate (mutant I198V, modestly higher rate than spontaneous substrate hydrolysis of <1/h); Escherichia coli K-12 [Patrick 2008]
- for phosphoribosylanthranilate (variant 1-04, 25 to 30-fold more active than mutant I198V but 2.3*10(7)-fold less efficient than phosphoribosylanthranilate isomerase); Escherichia coli K-12 [Patrick 2008]
- for phosphoribosylanthranilate (variant 1-04, conversion of 5.5% of available substrate, 22 turnovers per active site); Escherichia coli K-12 [Patrick 2008]

Specific activity:
- assay method to measure both amidotransferase and aminotransferase activity; Glycine max [Taha 1993]
- 0.001 µmol/min/mg (L-glutamine); Homo sapiens [King 1978]
- 0.00125-0.0014 µmol/min/mg; Homo sapiens [Wood 1973]
- 0.00297 µmol/min/mg (NH3); Homo sapiens [King 1978]
- 0.0055 µmol/min/mg; Homo sapiens [Holmes 1973]
- 0.02 µmol/min/mg; Schizosaccharomyces pombe [Nagy 1974]
- 0.043 µmol/min/mg; Bacillus subtilis [Zalkin 1983]
- 1.82 µmol/min/mg; Rattus norvegicus [Tsuda 1979]
- 15.6 µmol/min/mg; Glycine max [Reynoldds 1984]
- 17.2 µmol/min/mg; Escherichia coli [Messenger 1979, Zalkin 1983]
- 3 µmol/min/mg (wild-type, pH 8.0, 37°C); Eremothecium gossypii [Jimenez 2005]

Function:
- metabolism (isoform PRAT3 is essential for the synthesis of ureides in Phaseolus vulgaris nodules); Phaseolus vulgaris [Coleto 2016]
- physiological function (essential for conidiation); Paraphaeosphaeria minitans [Qin 2011]
- physiological function (the enzyme is critical for lung cancer cell proliferation and invasion); Homo sapiens [Goswami 2015]

Expression:
- up-regulated (increased enzyme expression correlates with aggressive lung cancer. L-glutamine induces enzyme expression); Homo sapiens [Goswami 2015]

Localisation:
- chloroplast; Arabidopsis thaliana [Cao 2020]
- cytosol (little or no activity in mitochondria or microsomes); Homo sapiens [Holmes 1973]
- soluble; Rattus norvegicus, Columba livia, Artemia sp., Homo sapiens [Caskey 1964, Liras 1990, Tsuda 1979, Holmes 1973]

Source tissue:
- A-549 cell; Homo sapiens [Goswami 2015]
- adenocarcinoma cell (adenocarcinoma 755); Homo sapiens [Holmes 1981]
- erythroleukemia cell; Mus musculus [Holmes 1981]
- fibroblast; Cricetulus griseus [Holmes 1981]
- leaf; Phaseolus vulgaris [Coleto 2016]
- leukemia cell (L1210 leukemia cells); Mus musculus [Schoettle 1997]
- leukocyte; Homo sapiens [Holmes 1981]
- liver; Rattus norvegicus, Columba livia, Mus musculus [Caskey 1964, Hartman 1958, Tsuda 1979, Holmes 1981, Itoh 1976]
- lung adenocarcinoma cell; Homo sapiens [Goswami 2015]
- lymphoblast (diploid wild 2 line, tissue culture); Homo sapiens [Wood 1973]
- nauplius; Artemia sp. [Liras 1990]
- placenta; Homo sapiens [Holmes 1981, Holmes 1973, King 1978]
- retina; Bos taurus [Kian 1999]
- root; Phaseolus vulgaris [Coleto 2016]
- root nodule; Glycine max [Reynoldds 1984]
- root nodule (isoform PRAT3 is highly expressed in nodules); Phaseolus vulgaris [Coleto 2016]
- stem; Phaseolus vulgaris [Coleto 2016]

Variants:
- enzyme deletion mutant, auxotrophic for adenine, produces lower levels of riboflavin than wild-type; Eremothecium gossypii [Jimenez 2005]
- A417W (moderate resistance to inhibition by ATP or GPT); Eremothecium gossypii [Jimenez 2005]
- C87A (the mutant shows strongly reduced activity compared to the wild type enzyme); Arabidopsis thaliana [Cao 2020]
- D310V (almost resistant to inhibition by ATP or GTP, low concentrations of ATP plus GTP activate); Eremothecium gossypii [Jimenez 2005]
- D432A (the mutant shows strongly reduced activity compared to the wild type enzyme); Arabidopsis thaliana [Cao 2020]
- D433A (the mutant shows strongly reduced activity compared to the wild type enzyme); Arabidopsis thaliana [Cao 2020]
- G331I (50% of wild-type glutaminase activity, reduced inhibition by GMP, enhanced inhibition by AMP); Escherichia coli [Zhou 1993]
- I198V (by missense mutation A592G, purF(I198V) and variant purF(1-04) in pCA24N by two polymerase error prone PCR strategy (1. mutazyme, 2. Taq DNA polymerase in Thermopol reaction buffer) followed by second directed mutagenesis on purF(1-04) by passaging through Escherichia coli mutator strain XL1-Red leading to variant purF(2-02), mutant I198V and variants 1-04 and 2-02 improved growth of Escherichia coli JMB9 DELTA TrpF (auxotrophic for tryptophan) on medium lacking tryptophan by gained phosphoribosylanthranilate isomerase activity); Escherichia coli K-12 [Patrick 2008]
- K326Q (insensitive to inhibition by GMP, reduced synergistic inhibition); Escherichia coli [Zhou 1994]
- K326Q (similar glutaminase and amidotransferase activity as wild-type, not inhibited by GMP); Escherichia coli [Zhou 1993]
- K326Q/P410W (binding of GMP and AMP is abolished resulting in loss of inhibition); Escherichia coli [Zhou 1994]
- K333Q (almost resistant to inhibition by ATP or GTP, low concentrations of ATP plus GTP activate); Eremothecium gossypii [Jimenez 2005]
- L415A (mutant has reduced transfer efficiency. The L415A GPATase mutant-thioester-5'-phosphoribosylpyrophosphate complex after 39 ps, shows the leakage of ammonia into bulk solution); Escherichia coli [Wang 2009]
- N328S (recurring mutation after error-prone PCR, found in variant 1-04 of mutant I198V which also harbours mutations: I37M, A39T, E85G, P88S, N124S, I198V, K282R and one silent, Asn328 is implicated in PRPP binding and a critical residue for improving phosphoribosylanthranilate isomerase activity. Variant 2-02 has the same open reading frame as 1-04 but optimized transcription.); Escherichia coli K-12 [Patrick 2008]
- N351A (approx. 50% of wild-type glutaminase activity, completely insensitive to inhibition by GMP, partially resistent to inhibition by AMP); Escherichia coli [Zhou 1993]
- P410W (reduced inhibition by AMP, strong synergistic inhibition by AMP and GMP); Escherichia coli [Zhou 1994]
- R264K (increased resistance to DAS734 with >500-fold higher IC50 compared to wild-type: no inhibition by 100 microM DAS734 and no effect on reaction time course, the same allosteric inhibition by adenine nucleotides as the wild-type, Arg-264 conserved in almost every GPRAT sequence); Arabidopsis thaliana [Walsh 2007]
- R26H (extremely labile enzyme); Escherichia coli [Kim 1996]
- S434A (the mutant shows strongly reduced activity compared to the wild type enzyme); Arabidopsis thaliana [Cao 2020]
- Y258A (complete loss of glutaminase and amidotransferase activity); Escherichia coli [Zhou 1993]
- Y258F (approx. 50% loss of glutaminase activity, very weak amidotransferase activity); Escherichia coli [Zhou 1993]
- Y329A (normal glutaminase activity, approx. 20% amidotransferase activity, less sensitive to GMP inhibition than wild-type); Escherichia coli [Zhou 1993]
- Y329A (the mutant shows strongly reduced activity compared to the wild type enzyme); Arabidopsis thaliana [Cao 2020]
- Y465A (100% of wild-type glutaminase activity, 28% of wild-type amidotransferase activity, inhibition by GMP and AMP is similar to wild-type); Escherichia coli [Zhou 1993]
- Y74A (complete loss of glutaminase activity, little loss of amidotransferase activity); Escherichia coli [Zhou 1993]

Subunits:
- 2-4 * 50000, SDS-PAGE; Bacillus subtilis [Wong 1981, Zalkin 1983]
- 3-4 * 56395, calculated from nucleotide sequence; Escherichia coli [Zalkin 1983]
- 3-4 * 57000, SDS-PAGE; Escherichia coli [Messenger 1979, Zalkin 1983]
- x * 55000, isoform PRAT3, SDS-PAGE; Phaseolus vulgaris [Coleto 2016]
- x * 56700, calculated; Eremothecium gossypii [Jimenez 2005]
- x * 58000, SDS-PAGE; Gallus gallus [Itoh 1979]

Molecular weight:
- 2 molecular forms: homodimeric in the presence of 5-phospho-alpha-D-ribose 1-diphosphate, homotetrameric in the presence of purine ribonucleotides; Homo sapiens [Yamaoka 2001]
- enzymes from human placenta, Chinese hamster fibroblasts and mouse liver exist in two molecular weight forms, the larger one is observed when incubated with purine nucleotides, the smaller one when incubated with phosphoribosyldiphosphate; Cricetulus griseus, Mus musculus, Homo sapiens [Holmes 1981]
- partially purified enzyme shows 3 molecular forms: an inactive tetramer formed in the presence of AMP, an active dimer formed with 5-phospho-alpha-D-ribose 1-diphosphate and an inactive dimer formed with piritrexim; Mus musculus [Schoettle 1997]
- the smaller molecular weight form of the liver enzyme is observed when incubated with purine nucleotides, the smaller one when incubated with phosphoribosyldiphosphate; Columba livia [Holmes 1981, Itoh 1976]
- 102000 Da (sedimentation equilibrium centrifugation, phosphate, phosphoribosyldiphosphate or purine mononucleotides influence the sedimentation profile); Columba livia [Itoh 1976]
- 110000 Da (ligand-induced alteration of sedimentation coefficient and Stokes radius, gel filtration or sedimentation equilibrium centrifugation); Gallus gallus [Itoh 1979]
- 127000 Da (liver small form); Mus musculus [Holmes 1981]
- 133000 Da (placenta small form, large form is converted to small form by incubation with phosphoribosyldiphosphate); Homo sapiens [Holmes 1981]
- 170000 Da (placenta large form, in the presence of AMP or GMP); Homo sapiens [Holmes 1981]
- 172000 Da (sedimentation equilibrium centrifugation in the presence of phosphoribosyldiphosphate, the sedimentation profile is influenced by phosphate, phosphoribosyldiphosphate or purine mononucleotides); Columba livia [Itoh 1976]
- 180000 Da (mutant unstable enzyme, gel filtration); Schizosaccharomyces pombe [Nagy 1974]
- 181000 Da (sedimentation equilibrium centrifugation in the presence of phosphate, the sedimentation profile is influenced by phosphate, phosphoribosyldiphosphate or purine mononucleotides); Columba livia [Itoh 1976]
- 185000 Da (highly concentrated enzyme solution, sucrose density gradient centrifugation, enzyme exists in equilibrium of tetramer, dimer and monomeric forms, conversion of dimer to tetramer within 10fold increase in protein concentration); Bacillus subtilis [Wong 1981]
- 194000 Da (sedimentation equilibrium centrifugation); Escherichia coli [Messenger 1979, Zalkin 1983]
- 195000 Da (sucrose density gradient centrifugation); Rattus norvegicus [Tsuda 1979]
- 200000 Da (highly concentrated enzyme solution, gel filtration, enzyme exists in equilibrium of tetrameric, dimeric and monomeric forms, conversion of dimer to tetramer within 10fold increase in protein concentration, AMP and GMP stabilize the dimeric form, GDP stabilizes the tetrameric form); Bacillus subtilis [Wong 1981]
- 200000 Da (ligand-induced alteration of sedimentation coefficient and Stokes radius in the presence of phosphoribosyldiphosphate or phosphate, gel filtration and sedimentation equilibrium centrifugation); Gallus gallus [Itoh 1979]
- 200000 Da (native PAGE); Rattus norvegicus [Tsuda 1979]
- 215000 Da (gel filtration); Rattus norvegicus [Tsuda 1979, Holmes 1981]
- 215000 Da (only one enzyme form); Rattus norvegicus [Holmes 1981]
- 224000 Da (gel filtration); Escherichia coli [Messenger 1979, Zalkin 1983]
- 270000 Da (placenta, large form, small form is converted to large form by incubation with purine nucleotides, large form presumably catalytically inactive); Homo sapiens [Holmes 1981]
- 292000 Da (liver, large form); Mus musculus [Holmes 1981]
- 360000 Da (wild-type stable enzyme, gel filtration); Schizosaccharomyces pombe [Nagy 1974]
- 50000 Da (2-4 * 50000, SDS-PAGE); Bacillus subtilis [Wong 1981, Zalkin 1983]
- 54000 Da (SDS-PAGE analysis of the recombinant AtGPRAT2 expressed in Escherichia coli); Arabidopsis thaliana [Walsh 2007]
- 55000 Da (x * 55000, isoform PRAT3, SDS-PAGE); Phaseolus vulgaris [Coleto 2016]
- 56395 Da (3-4 * 56395, calculated from nucleotide sequence); Escherichia coli [Zalkin 1983]
- 56700 Da (x * 56700, calculated); Eremothecium gossypii [Jimenez 2005]
- 57000 Da (3-4 * 57000, SDS-PAGE); Escherichia coli [Messenger 1979, Zalkin 1983]
- 58000 Da (x * 58000, SDS-PAGE); Gallus gallus [Itoh 1979]
- 8000000 Da (probably an aggregation of several purine synthetic activities, gel filtration); Glycine max [Reynoldds 1984]
- 93000 Da (sucrose density gradient centrifugation, enzyme exists in equilibrium of tetrameric, dimeric and monomeric forms); Bacillus subtilis [Wong 1981]

pH optimum:
- 6-8 (broad, phosphate buffer); Homo sapiens [Holmes 1973]
- 6.5 (imidazole/HCl buffer); Homo sapiens [Holmes 1973]
- 6.5-8.5 (broad, Tris or phosphate buffer, constant activity); Rattus norvegicus [Tsuda 1979]
- 6.5-8.5 (glutaminase activity); Aquifex aeolicus [Bera 2000]
- 6.6-7.7 (broad, amidotransferase activity, phosphate buffer); Escherichia coli [Messenger 1979]
- 6.8-7.4 (Tris/HCl buffer preferred); Homo sapiens [Wood 1973]
- 7.5 (Tris/HCl buffer); Homo sapiens [Holmes 1973]
- 7.5 (unstable enzyme); Schizosaccharomyces pombe [Nagy 1974]
- 7.8-8.6 (broad, amidotransferase activity, Tris/HCl buffer); Escherichia coli [Messenger 1979]
- 8; Glycine max [Reynoldds 1984]
- 8 (stable enzyme); Schizosaccharomyces pombe [Nagy 1974]
- 8.5 (aminotransferase activity, Tris buffer); Escherichia coli [Messenger 1979]

pH range:
- 6-10 (approx. 70% of maximal activity between pH 6 and pH 10); Glycine max [Reynoldds 1984]
- 7-9 (stable enzyme, approx. 65% and unstable enzyme approx. 70% of maximal activity at pH 7, stable enzyme, approx. 75% and unstable enzyme approx. 65% of maximal activity at pH 9); Schizosaccharomyces pombe [Nagy 1974]

Temperature optimum:
- 25 °C (assay at); Glycine max, Gallus gallus [Reynoldds 1984, Itoh 1979]
- 37 °C; Homo sapiens [Wood 1973, King 1978]
- 37 °C (assay at); Escherichia coli, Artemia sp., Rattus norvegicus [Messenger 1979, Liras 1990, Tsuda 1979]
- 38 °C (assay at); Columba livia [Hartman 1958]
- 90 °C (both glutaminase and amidotransferase activity); Aquifex aeolicus [Bera 2000]

Thermal stability:
- AMP and GMP enhance thermal stability; Escherichia coli [Messenger 1979]
- 37 °C (glutaminase half-life: 25 h); Aquifex aeolicus [Bera 2000]
- 48 °C (wild-type, stable enzyme from cells of mid-exponential growth phase, t1/2: 34 min, from cells of stationary growth phase, t1/2: 2-5 min, mutant enzyme, t1/2: 2 min, in the presence of ADP or adenosine 3 min, and 4 min in the presence of IMP); Schizosaccharomyces pombe [Nagy 1974]
- 60 °C (6 min, about 25% loss of activity); Columba livia [Caskey 1964]
- 60 °C (after 3-6 min loss of ATP-sensitivity); Columba livia [Caskey 1964]
- 60 °C (at least 15 min stable); Homo sapiens [Wood 1973]
- 80 °C (glutaminase half-life: 65 min); Aquifex aeolicus [Bera 2000]

Stability:
- 2-mercaptoethanol stabilizes during purification; Columba livia [Caskey 1964]
- ADP or ADP and GMP, ratio 1/1, stabilize equilibrium between dimeric and tetrameric form; Bacillus subtilis [Wong 1981]
- AMP or GMP stabilizes dimeric enzyme form; Bacillus subtilis [Wong 1981, Zalkin 1983]
- AMP stabilizes against inactivation by O2; Bacillus subtilis [Wong 1981, Bernlohr 1981]
- freezing inactivates, not stabilized by 30% glycerol; Glycine max [Reynoldds 1984]
- GDP stabilizes tetrameric enzyme form; Bacillus subtilis [Wong 1981, Zalkin 1983]
- high concentrations of thiol reagents stabilize during purification; Glycine max [Reynoldds 1984]
- Mg2+ and phosphate are essential for stability; Homo sapiens [Holmes 1973]
- phosphoribosyldiphosphate and other nucleotides antagonize stabilizing effect of AMP; Bacillus subtilis [Bernlohr 1981]
- prolonged dialysis against distilled water leads to precipitation; Columba livia [Caskey 1964]
- stability profile depends on growth rate and growth phase of cell culture, PMSF improves stability; Schizosaccharomyces pombe [Nagy 1974]
- stable during all stages of purification provided thiols and oxygen are avoided; Escherichia coli [Messenger 1979]

Enzyme: EC 2.4.2.14: amidophosphoribosyltransferase.

References:
[Caskey 1964] Caskey, C.T.; Ashton, D.M.; Wyngaarden, J.B. The enzymology of feedback inhibition of glutamine phosphoribosylpyrophosphate amidotransferase by purine ribonucleotides (1964), J. Biol. Chem., 239, 2570-2579.
[Hartman 1958] Hartman, S.C.; Buchanan, J.M. Biosynthesis of purines. XXI. 5-phosphoribosylpyrophosphate amidotransferase (1958), J. Biol. Chem., 233, 451-455.
[Messenger 1979] Messenger, L.J.; Zalkin, H. Glutamine phosphoribosylpyrophosphate amidotransferase from Escherichia coli. Purification and properties (1979), J. Biol. Chem., 254, 3382-3392.
[Wong 1981] Wong, J.Y.; Bernlohr, D.A.; Turnbough, C.L.; Switzer, R.L. Purification and properties of glutamine phosphoribosylpyrophosphate amidotransferase from Bacillus subtilis (1981), Biochemistry, 20, 5669-5674.
[Liras 1990] Liras, A.; Argomaniz, L.; Llorente, P. Presence, preliminary properties and partial purification of 5-phosphoribosylpyrophosphate amidotransferase from Artemia sp (1990), Biochim. Biophys. Acta, 1033, 114-117.
[Tsuda 1979] Tsuda, M.; Katunuma, N.; Weber, G. Rat liver glutamine 5-phosphoribosyl-1-pyrophosphate amidotransferase [EC 2.4.2.14]. Purification and properties (1979), J. Biochem., 85, 1347-1354.
[Wood 1973] Wood, A.W.; Seegmiller, J.E. Properties of 5-phosphoribosyl-1-pyrophosphate amidotransferase from human lymphoblasts (1973), J. Biol. Chem., 248, 138-143.
[Bernlohr 1981] Bernlohr, D.A.; Switzer, R.L. Reaction of Bacillus subtilis glutamine phosphoribosylpyrophosphate amidotransferase with oxygen: chemistry and regulation by ligands (1981), Biochemistry, 20, 5675-5681.
[Holmes 1981] Holmes, E.W. Kinetic, physical, and regulatory properties of amidophosphoribosyltransferase (1981), Adv. Enzyme Regul., 19, 215-231.
[Zalkin 1983] Zalkin, H. Structure, function, and regulation of amidophosphoribosyltransferase from prokaryotes (1983), Adv. Enzyme Regul., 21, 225-237.
[Itoh 1976] Itoh, R.; Holmes, E.W.; Wyngaarden, J.B. Pigeon liver amidophosphoribosyltransferase. Ligand-induced alterations in molecular and kinetic properties (1976), J. Biol. Chem., 251, 2234-2240.
[Holmes 1973] Holmes, E.W.; McDonald, J.A.; McCord, J.M.; Wyngaarden, J.B.; Kelley, W.N. Human glutamine phosphoribosylpyrophosphate amidotransferase. Kinetic and regulatory properties (1973), J. Biol. Chem., 248, 144-150.
[King 1978] King, G.L.; Boounous, C.G.; Holmes, E.W. Human placental amidophosphoribosyltransferase. Comparison of the kinetics of glutamine and ammonia utilization (1978), J. Biol. Chem., 253, 3933-3938.
[Reynoldds 1984] Reynoldds, P.H.S.; Blevins, D.G.; Randall, D.D. 5-Phosphoribosylpyrophosphate amidotransferase from soybean root nodules: kinetic and regulatory properties (1984), Arch. Biochem. Biophys., 229, 623-631.
[Nagy 1974] Nagy, M.; Reichert, U.; Ribet, A.M. Regulation of purine metabolism in Schizosaccharomyces pombe. IV. Variations in the stability and kinetic parameters of amidophosphoribosyltransferase depending on growth phase and growth conditions (1974), Biochim. Biophys. Acta, 370, 85-95.
[Itoh 1979] Itoh, R.; Gorai, I.; Usami, C.; Tsushima, K. Chicken liver amidophosphoribosyltransferase. Ligand-induced alterations in molecular properties (1979), Biochim. Biophys. Acta, 581, 142-152.
[Zhou 1993] Zhou, G.; Charbonneau, H.; Colman, R.F.; Zalkin, H. Identification of sites for feedback regulation of glutamine 5-phosphoribosylpyrophosphate amidotransferase by nucleotides and relationship to residues important for catalysis (1993), J. Biol. Chem., 268, 10471-10481.
[Taha 1993] Taha, T.S.; Deits, T.L. Detection of glycinamide ribonucleotide by HPLC with pulsed amperometry: application to the assay for glutamine: 5-phosphoribosyl-1-pyrophosphate amidotransferase (EC 2.4.2.14) (1993), Anal. Biochem., 213, 323-328.
[Zhou 1994] Zhou, G.; Smith, J.L.; Zalkin, H. Binding of purine nucleotides to two regulatory sites results in synergistic feedback inhibition of glutamine 5-phosphoribosylpyrophosphate amidotransferase (1994), J. Biol. Chem., 269, 6784-6789.
[Kim 1995] Kim, J.H.; Wolle, D.; Haridas, K.; Parry, R.J.; Smith, J.L.; Zalkin, H. A stable carbocyclic analog of 5-phosphoribosyl-1-pyrophosphate to probe the mechanism of catalysis and regulation of glutamine phosphoribosylpyrophosphate amidotransferase (1995), J. Biol. Chem., 270, 17394-17399.
[Kim 1996] Kim, J.H.; Krahn, J.M.; Tomchick, D.R.; Smith, J.L.; Zalkin, H. Structure and function of the glutamine phosphoribosylpyrophosphate amidotransferase glutamine site and communication with the phosphoribosylpyrophosphate site (1996), J. Biol. Chem., 271, 15549-15557.
[Schoettle 1997] Schoettle, S.L.; Crisp, L.B.; Szabados, E.; Christopherson, R.I. Mechanisms of inhibition of amido phosphoribosyltransferase from mouse L1210 leukemia cells (1997), Biochemistry, 36, 6377-6383.
[Kian 1999] Kian, I.A.; Etingof, R.N. Purine biosynthesis de novo in bovine retina: purification and characterization of amidophosphoribosyl transferase and phosphoribosyl pyrophosphate synthetase (1999), Biochemistry, 64, 648-651.
[Bera 2000] Bera, A.K.; Chen, S.; Smith, J.L.; Zalkin, H. Temperature-dependent function of the glutamine phosphoribosylpyrophosphate amidotransferase ammonia channel and coupling with glycinamide ribonucleotide synthetase in a hyperthermophile (2000), J. Bacteriol., 182, 3734-3739.
[Yamaoka 2001] Yamaoka, T.; Yano, M.; Kondo, M.; Sasaki, H.; Hino, S.; Katashima, R.; Moritani, M.; Itakura, M. Feedback inhibition of amidophosphoribosyltransferase regulates the rate of cell growth via purine nucleotide, DNA, and protein syntheses (2001), J. Biol. Chem., 276, 21285-21291.
[Jimenez 2005] Jimenez, A.; Santos, M.A.; Pompejus, M.; Revuelta, J.L. Metabolic engineering of the purine pathway for riboflavin production in Ashbya gossypii (2005), Appl. Environ. Microbiol., 71, 5743-5751.
[Patrick 2008] Patrick, W.M.; Matsumura, I. A study in molecular contingency: glutamine phosphoribosylpyrophosphate amidotransferase is a promiscuous and evolvable phosphoribosylanthranilate isomerase (2008), J. Mol. Biol., 377, 323-336.
[Walsh 2007] Walsh, T.A.; Bauer, T.; Neal, R.; Merlo, A.O.; Schmitzer, P.R.; Hicks, G.R.; Honma, M.; Matsumura, W.; Wolff, K.; Davies, J.P. Chemical genetic identification of glutamine phosphoribosylpyrophosphate amidotransferase as the target for a novel bleaching herbicide in Arabidopsis (2007), Plant Physiol., 144, 1292-1304.
[Wang 2009] Wang, X.S.; Roitberg, A.E.; Richards, N.G. Computational studies of ammonia channel function in glutamine 5-phosphoribosylpyrophosphate amidotransferase (2009), Biochemistry, 48, 12272-12282.
[Qin 2011] Qin, L.; Gong, X.; Xie, J.; Jiang, D.; Cheng, J.; Li, G.; Huang, J.; Fu, Y. Phosphoribosylamidotransferase, the first enzyme for purine de novo synthesis, is required for conidiation in the sclerotial mycoparasite Coniothyrium minitans (2011), Fungal Genet. Biol., 48, 956-965.
[Batool 2013] Batool, S.; Nawaz, M.S.; Kamal, M.A. In silico analysis of the amido phosphoribosyltransferase inhibition by PY873, PY899 and a derivative of isophthalic acid (2013), Invest. New Drugs, 31, 1355-1363.
[Goswami 2015] Goswami, M.; Chen, G.; Chakravarthi, B.; Pathi, S.; Anand, S.; Carskadon, S.; Giordano, T.; Chinnaiyan, A.; Thomas, D.; Palanisamy, N.; Beer, D.; Varambally, S. Role and regulation of coordinately expressed de novo purine biosynthetic enzymes PPAT and PAICS in lung cancer (2015), Oncotarget, 6, 23445-23461.
[Coleto 2016] Coleto, I.; Trenas, A.T.; Erban, A.; Kopka, J.; Alamillo, M.P. Functional specialization of one copy of glutamine phosphoribosyl pyrophosphate amidotransferase in ureide production from symbiotically fixed nitrogen in Phaseolus vulgaris (2016), Plant Cell Environ., 39, 1767-1779.
[Bibi 2019] Bibi, N.; Parveen, Z.; Nawaz, M.S.; Kamal, M.A. In silico structure modeling and molecular docking analysis of phosphoribosyl pyrophosphate amidotransferase (PPAT) with antifolate inhibitors (2019), Curr. Cancer Drug Targets, 19, 408-416 .
[Cao 2020] Cao, X.; Du, B.; Han, F.; Zhou, Y.; Ren, J.; Wang, W.; Chen, Z.; Zhang, Y. Crystal structure of the chloroplastic glutamine phosphoribosylpyrophosphate amidotransferase GPRAT2 from Arabidopsis thaliana (2020), Front. Plant Sci., 11, 157 .